Mechanisms involved in p16 loss in non-small cell lung cancer (NSCLC) and potential therapeutic approaches to restore p16 expression
Uncovering a novel pathway for p16 silencing: Therapeutic implications for lung cancer. C. Gamell, et al. Mol Cell Oncol. 2017;4(5):e1299273. PMC5644485, Figure 1

Mechanisms involved in p16 loss in non-small cell lung cancer (NSCLC) and potential therapeutic approaches to restore p16 expression. The diagram on the left depicts how low abundance of E6-associated protein (E6AP) promotes lung tumorigenesis by silencing p16 in a methylation-independent manner: in the context of low or lost expression of E6AP, E2F transcription factor 1 (E2F1) is free to stimulates cell division control protein 6 (CDC6) expression, which represses the INK4/ARF locus and contributes to p16 loss.
